triethylamine
Danio rerio, Comparative Toxicogenomics Database, MeSH C016162

Effects on cell and tissue processes:
- [azo rubin S affects amine metabolic process] which results in decreased abundance of triethylamine, in Embryo, Nonmammalian (PMID 35146542)
